ATAD3A (Homo sapiens): relations recorded in Comparative Toxicogenomics Database
Pathway Commons computed the links between genes from records about chemicals. Many just mean that two genes share a chemical or a treatment in the cited papers.

ATAD3A has its expression controlled by FGF2 [PMID 37664457].
ATAD3A has its state changed by OGA.
ATAD3A is affected by 17alpha-ethynylestradiol [PMID 18936297]; 17beta-estradiol [PMID 31614463]; 4,4'-sulfonyldiphenol [PMID 34186270]; Arsenic Trioxide [PMID 25419056]; Copper [PMID 20971185]; FR900359 [PMID 37730182]; acrolein [PMID 32699268]; alpha-pinene [PMID 32699268]; benzo[a]pyrene [PMID 27901495]; bisphenol A [PMID 29275510, 34186270]; bisphenol F [PMID 34186270]; caffeine [PMID 35688186]; cisplatin [PMID 27392435]; clozapine [PMID 34122009]; crocidolite asbestos [PMID 29523930]; diethylstilbestrol [PMID 36621641]; dioxygen [PMID 26516004]; enzyme inhibitor [PMID 23301498]; glycidyl methacrylate [PMID 36641056]; hydrogen peroxide [PMID 20044591]; ivermectin [PMID 32959892]; ozone [PMID 32699268]; sodium arsenite [PMID 28595984, 34032870]; tetrahydropalmatine [PMID 20109541]; tunicamycin [PMID 29453283].
ATAD3A is affected by urethane [PMID 28818685]; valproic acid [PMID 23179753, 25979313, 29154799]; volatile organic compound [PMID 32699268].